Isoheptadecanoyllipoteichoic acid (n=24), linked, glucose substituted (cpd15758) in ModelSEED biochemistry

formula C265H476O255P24, charge -24, mass 8480.0

Formed in:
- 24 UDP-glucose + Isoheptadecanoyllipoteichoic acid (n=24), linked, unsubstituted <=> 24 UDP + 24 H+ + Isoheptadecanoyllipoteichoic acid (n=24), linked, glucose substituted (rxn10301, EC 2.4.1.52)
Consumed in:
- 0.004866 Palmitoyllipoteichoic acid (n=24), linked, unsubstituted + 0.001122 Myristoyllipoteichoic acid (n=24), linked, unsubstituted + 0.001761 Stearoyllipoteichoic acid (n=24), linked, unsubstituted + 0.003687 Isoheptadecanoyllipoteichoic acid (n=24), linked, unsubstituted + 0.008667 Anteisoheptadecanoyllipoteichoic acid (n=24), linked, unsubstituted + 0.0005365 Isotetradecanoyllipoteichoic acid (n=24), linked, unsubstituted + 0.009356 Isopentadecanoyllipoteichoic acid (n=24), linked, unsubstituted + 0.01585 Anteisopentadecanoyllipoteichoic acid (n=24), linked, unsubstituted + 0.002264 Isohexadecanoyllipoteichoic acid (n=24), linked, unsubstituted + 0.002269 Palmitoyllipoteichoic acid (n=24), linked, glucose substituted + 0.0005201 Myristoyllipoteichoic acid (n=24), linked, glucose substituted + 0.0008257 Stearoyllipoteichoic acid (n=24), linked, glucose substituted + 0.001724 Isoheptadecanoyllipoteichoic acid (n=24), linked, glucose substituted + 0.004053 Anteisoheptadecanoyllipoteichoic acid (n=24), linked, glucose substituted + 0.0002488 Isotetradecanoyllipoteichoic acid (n=24), linked, glucose substituted + 0.00435 Isopentadecanoyllipoteichoic acid (n=24), linked, glucose substituted + 0.00737 Anteisopentadecanoyllipoteichoic acid (n=24), linked, glucose substituted + 0.001056 Isohexadecanoyllipoteichoic acid (n=24), linked, glucose substituted + 0.002032 Palmitoyllipoteichoic acid (n=24), linked, N-acetyl-D-glucosamine + 0.0004655 Myristoyllipoteichoic acid (n=24), linked, N-acetyl-D-glucosamine + 0.0007401 Stearoyllipoteichoic acid (n=24), linked, N-acetyl-D-glucosamine + 0.001545 Isoheptadecanoyllipoteichoic acid (n=24), linked, N-acetyl-D-glucosamine + 0.003631 Anteisoheptadecanoyllipoteichoic acid (n=24), linked, N-acetyl-D-glucosamine + 0.0002227 Isotetradecanoyllipoteichoic acid (n=24), linked, N-acetyl-D-glucosamine + 0.003895 Isopentadecanoyllipoteichoic acid (n=24), linked, N-acetyl-D-glucosamine + 0.006599 Anteisopentadecanoyllipoteichoic acid (n=24), linked, N-acetyl-D-glucosamine + 0.0009457 Isohexadecanoyllipoteichoic acid (n=24), linked, N-acetyl-D-glucosamine + 0.006441 Palmitoyllipoteichoic acid (n=24), linked, D-alanine substituted + 0.00148 Myristoyllipoteichoic acid (n=24), linked, D-alanine substituted + 0.002339 Stearoyllipoteichoic acid (n=24), linked, D-alanine substituted + 0.004889 Isoheptadecanoyllipoteichoic acid (n=24), linked, D-alanine substituted + 0.01149 Anteisoheptadecanoyllipoteichoic acid (n=24), linked, D-alanine substituted + 0.0007078 Isotetradecanoyllipoteichoic acid (n=24), linked, D-alanine substituted + 0.01236 Isopentadecanoyllipoteichoic acid (n=24), linked, D-alanine substituted + 0.02094 Anteisopentadecanoyllipoteichoic acid (n=24), linked, D-alanine substituted + 0.002997 Isohexadecanoyllipoteichoic acid (n=24), linked, D-alanine substituted <=> Lipoteichoic acid content (rxn10200)
- 2.95e-05 Isoheptadecanoyllipoteichoic acid (n=24), linked, glucose substituted + 2.98e-05 Isotetradecanoyllipoteichoic acid (n=24), linked, glucose substituted + 2.97e-05 Isopentadecanoyllipoteichoic acid (n=24), linked, glucose substituted + 2.96e-05 Isohexadecanoyllipoteichoic acid (n=24), linked, glucose substituted <=> Isobranched, glucose lipoteichoic acid (rxn12475)